Organism: Homo sapiens
Source: UniProt keyword, keyword

Members (5):
1. SLC17A6, SLC17A7, SLC17A8, SLC20A1, SLC20A2

Category: Phosphate transport